Organism: Homo sapiens

Regulation collected from pathway and interaction resources:
- AR (Androgen receptor) regulates transcription of [this gene product] [HTRIdb; PMID 20610535]
- Binding partners, no direction known: SH3GL3 [HPRD, SPIKE; PMID 16169070, 16713569]

Intercellular roles and location: intracellular

Target: SNX24
Identifier: Q9Y343
Protein name: Sorting nexin-24